mevalonate degradation (MetaCyc pathway; reactions matched in BKMS-react)

1. (R)-mevalonate + CoA + 2 NAD+ = 3-hydroxy-3-methylglutaryl-CoA + 2 NADH + 2 H+
   enzyme: hydroxymethylglutaryl-CoA reductase (NADPH) (EC 1.1.1.34) [Homo sapiens HMGCR; Mus musculus Hmgcr; Saccharomyces cerevisiae S288C HMG1, HMG2; Arabidopsis thaliana HMG1, HMG2]; hydroxymethylglutaryl-CoA reductase (EC 1.1.1.88); hydroxymethylglutaryl-CoA reductase [NAD(P)H] (EC 1.1.1.B38)
   note: natural substrates
   ids: KEGG R02081; MetaCyc HYDROXYMETHYLGLUTARYL-COA-REDUCTASE-RXN; SABIO-RK 6923; BRENDA BR29347,BR50597_WOP,BS188686
2. (S)-3-Hydroxy-3-methylglutaryl-CoA = acetyl-CoA + acetoacetate
   enzyme: hydroxymethylglutaryl-CoA lyase (EC 4.1.3.4) [Homo sapiens HMGCLL1, HMGCL; Mus musculus Hmgcll1, Hmgcl; Arabidopsis thaliana HMGCL; Bacillus subtilis subsp. subtilis str. 168 yngG]
   note: natural substrates
   ids: KEGG R01360; MetaCyc HYDROXYMETHYLGLUTARYL-COA-LYASE-RXN; SABIO-RK 1564; BRENDA BR395,BS416230
Gene names in square brackets are Swiss-Prot proteins with that EC number.